Ovarian cancer cells (part 1 of 2)
Organism: Homo sapiens
Source: Vesiclepedia, tissue

Members (6038):
- 2, A2M, A2ML1, AACS, AAMDC, AARS1, AASDH, AASDHPPT, AATF, ABCA1, ABCA13, ABCA2, ABCB1, ABCB11, ABCB6, ABCC1, ABCC11, ABCC12, ABCC2, ABCC3, ABCC4, ABCC5, ABCD1, ABCD3, ABCE1, ABCF1, ABCF2, ABCF3, ABCG1, ABCG2, ABCG4, ABHD11, ABHD12, ABHD14B, ABHD17B, ABHD17C, ABI1, ABI2, ABI3, ABI3BP, ABLIM3, ABR, ABRACL, ABRAXAS2, ACAA1, ACAA2, ACACA, ACACB, ACAD9, ACADM
- ACADS, ACADSB, ACADVL, ACAN, ACAP1, ACAP2, ACAT1, ACAT2, ACBD3, ACBD5, ACBD6, ACBD7, ACE, ACE2, ACIN1, ACKR3, ACLY, ACO1, ACO2, ACOT1, ACOT13, ACOT7, ACOT9, ACOX1, ACOX3, ACP1, ACP2, ACP3, ACP5, ACSL3, ACSL4, ACSS2, ACTA1, ACTA2, ACTB, ACTBL2, ACTC1, ACTG1, ACTL6A, ACTL6B, ACTL8, ACTN1, ACTN2, ACTN4, ACTR10, ACTR1A, ACTR1B, ACTR2, ACTR3, ACTR3B
- ACTR3C, ACVR1, ACY1, ACYP1, ACYP2, ADA, ADAM10, ADAM12, ADAM15, ADAM17, ADAM21, ADAM9, ADAMTS1, ADAMTS12, ADAMTS13, ADAMTS15, ADAMTS16, ADAMTS19, ADAMTS2, ADAMTS3, ADAMTS7, ADAMTSL3, ADAMTSL4, ADAMTSL5, ADAR, ADAT1, ADCY4, ADCY6, ADCY7, ADCY9, ADD1, ADD2, ADD3, ADGRE2, ADGRE5, ADGRF1, ADGRG1, ADGRG2, ADGRG6, ADGRL1, ADGRL2, ADH5, ADH6, ADI1, ADIPOR1, ADISSP, ADK, ADPGK, ADPRS, ADRA1D
- ADRA2A, ADRB2, ADRM1, ADSL, ADSS2, AEBP1, AFDN, AFG2A, AFG2B, AFG3L2, AFP, AGA, AGFG1, AGK, AGL, AGO2, AGPAT5, AGPS, AGR2, AGR3, AGRN, AGTRAP, AHCY, AHCYL1, AHCYL2, AHNAK, AHNAK2, AHR, AHSA1, AHSG, AIDA, AIF1, AIF1L, AIFM1, AIFM2, AIMP1, AIMP2, AIP, AIRIM, AJUBA, AK1, AK2, AK3, AK4, AKAP11, AKAP12, AKAP13, AKAP14, AKAP9, AKIRIN2
- AKR1A1, AKR1B1, AKR1B10, AKR1B15, AKR1C1, AKR1C2, AKR1C3, AKR1D1, AKR7A2, AKR7A3, AKR7L, AKT1, AKT2, ALAD, ALB, ALCAM, ALDH16A1, ALDH18A1, ALDH1A1, ALDH1A2, ALDH1A3, ALDH1B1, ALDH1L1, ALDH2, ALDH3A1, ALDH3A2, ALDH3B1, ALDH4A1, ALDH5A1, ALDH7A1, ALDH9A1, ALDOA, ALDOC, ALG1, ALG14, ALG5, ALK, ALKAL2, ALKBH5, ALOX12, ALOX12B, ALPG, ALPI, ALPK3, ALPL, ALPP, ALYREF, AMACR, AMDHD2, AMIGO2
- AMPD2, ANAPC1, ANAPC10, ANAPC16, ANAPC2, ANAPC4, ANAPC5, ANAPC7, ANG, ANGEL2, ANGPT1, ANGPTL1, ANGPTL2, ANGPTL4, ANGPTL6, ANK3, ANKFY1, ANKH, ANKRD12, ANKRD18A, ANKRD22, ANKRD27, ANKRD28, ANKRD36, ANKRD44, ANKRD61, ANKUB1, ANKZF1, ANLN, ANO1, ANO10, ANO6, ANOS1, ANP32A, ANP32B, ANP32D, ANP32E, ANPEP, ANTXR1, ANTXR2, ANXA1, ANXA10, ANXA11, ANXA13, ANXA2, ANXA3, ANXA4, ANXA5, ANXA6, ANXA7
- ANXA8, ANXA8L1, AOX1, AP1B1, AP1G1, AP1M1, AP1M2, AP1S1, AP1S2, AP1S3, AP2A1, AP2A2, AP2B1, AP2M1, AP2S1, AP3B1, AP3B2, AP3D1, AP3M1, AP3S1, AP3S2, AP5B1, APBB1IP, APC, APEH, APEX1, API5, APIP, APLP2, APMAP, APOA1, APOB, APOBEC3A, APOBEC3B, APOBEC3C, APOBEC3F, APOC1, APOC2, APOC3, APOD, APOE, APOL2, APOM, APOO, APOOL, APP, APRT, AQR, ARAP1, ARCN1
- AREG, ARF1, ARF4, ARF5, ARF6, ARFGAP1, ARFGEF1, ARFGEF2, ARFIP1, ARFIP2, ARFRP1, ARG1, ARGLU1, ARHGAP1, ARHGAP15, ARHGAP17, ARHGAP18, ARHGAP26, ARHGAP29, ARHGAP32, ARHGAP5, ARHGDIA, ARHGDIB, ARHGEF1, ARHGEF10, ARHGEF10L, ARHGEF12, ARHGEF16, ARHGEF17, ARHGEF18, ARHGEF2, ARHGEF39, ARHGEF40, ARHGEF6, ARHGEF7, ARID1A, ARID5A, ARIH1, ARL1, ARL15, ARL2, ARL2BP, ARL3, ARL4A, ARL6, ARL6IP1, ARL6IP5, ARL8A, ARL8B, ARMC10
- ARMC6, ARMC8, ARMC9, ARMT1, ARPC1A, ARPC1B, ARPC2, ARPC3, ARPC4, ARPC5, ARPC5L, ARRDC1, ARRDC3, ARSA, ARSH, ARSI, ARVCF, ASAH1, ASB9, ASCC3, ASF1A, ASF1B, ASIC4, ASL, ASNS, ASPH, ASPM, ASPSCR1, ASRGL1, ASS1, ASXL3, ATAD3A, ATAD3B, ATG3, ATG4B, ATG7, ATG9A, ATIC, ATL1, ATL2, ATL3, ATM, ATOH7, ATOX1, ATP11B, ATP11C, ATP13A1, ATP13A3, ATP1A1, ATP1A3
- ATP1A4, ATP1B1, ATP1B3, ATP2A2, ATP2A3, ATP2B1, ATP2B2, ATP2B3, ATP2B4, ATP2C1, ATP4A, ATP4B, ATP5F1A, ATP5F1B, ATP5F1D, ATP5MC1, ATP5MF, ATP5MG, ATP5MK, ATP5PB, ATP5PD, ATP5PF, ATP5PO, ATP6AP1, ATP6AP2, ATP6V0A1, ATP6V0A2, ATP6V0C, ATP6V0D1, ATP6V1A, ATP6V1B1, ATP6V1B2, ATP6V1C1, ATP6V1D, ATP6V1E1, ATP6V1E2, ATP6V1F, ATP6V1G1, ATP6V1G2, ATP6V1H, ATP7A, ATP8B1, ATP8B2, ATP8B4, ATP9B, ATR, ATRAID, ATRIP, ATRN, ATRX
- ATXN10, ATXN2L, ATXN7L3B, AUH, AUP1, AURKB, AVL9, AXL, AZGP1, AZU1, B2M, B3GALNT1, B3GALT5, B3GALT6, B3GAT3, B3GNT2, B3GNT3, B4GALT1, B4GALT3, B4GALT4, B4GALT5, B4GAT1, BAAT, BABAM1, BABAM2, BACE2, BAG2, BAG3, BAG5, BAG6, BAIAP2, BAIAP2L1, BANF1, BASP1, BAX, BAZ1A, BAZ1B, BCAM, BCAP29, BCAP31, BCAS2, BCAT1, BCCIP, BCHE, BCL2, BCL2L1, BCL2L12, BCL2L13, BCLAF1, BCR
- BCS1L, BDH1, BDH2, BEST4, BET1, BET1L, BGN, BHLHA15, BHMT, BHMT2, BID, BIN1, BIRC2, BIRC3, BIRC5, BIRC6, BLM, BLMH, BLOC1S1, BLOC1S2, BLOC1S4, BLOC1S6, BLTP1, BLVRA, BLVRB, BMP1, BMP2, BMP2K, BMP3, BMP4, BMP6, BMP7, BMX, BNIP2, BNIP3, BNIPL, BOD1L1, BOLA2, BOP1, BPGM, BPI, BPIFA1, BPIFB1, BPNT1, BPNT2, BPTF, BRAT1, BRCC3, BRD4, BRI3
- BRI3BP, BRIX1, BRK1, BROX, BRWD3, BSG, BST1, BST2, BTAF1, BTF3, BTF3L4, BTK, BTN2A1, BTN3A2, BUB3, BUD23, BUD31, BYSL, BZW1, BZW2, C10orf67, C11orf52, C11orf54, C11orf68, C12orf57, C19orf12, C1QL1, C1QTNF1, C1QTNF3, C1QTNF5, C1QTNF6, C1R, C1RL, C1S, C1orf21, C1orf50, C21orf58, C2CD5, C2orf49, C2orf72, C2orf88, C3, C3orf49, C4A, C4B, C4BPA, C4orf17, C5, C6, C8orf33
- C8orf82, C9, CA12, CA13, CA14, CA2, CA9, CAB39, CAB39L, CABYR, CACNA1E, CACNA2D1, CACNA2D4, CACYBP, CAD, CADM1, CADM4, CALB1, CALB2, CALCA, CALCB, CALD1, CALHM2, CALHM4, CALHM5, CALM1, CALM2, CALM3, CALML3, CALML5, CALR, CALU, CAMK2B, CAMK2D, CAMK2G, CAND1, CAND2, CANT1, CANX, CAP1, CAP2, CAPG, CAPN1, CAPN2, CAPN5, CAPN6, CAPN7, CAPN9, CAPNS1, CAPNS2
- CAPRIN1, CAPS, CAPZA1, CAPZA2, CAPZB, CARD16, CARHSP1, CARM1, CARMIL1, CARMIL2, CARNS1, CARS1, CARS2, CASK, CASP1, CASP14, CASP2, CASP3, CASP4, CASP5, CASP7, CASP8, CAST, CAT, CATSPERD, CAV1, CAV2, CAV3, CAVIN1, CAVIN2, CAVIN3, CBFB, CBR1, CBR3, CBR4, CBS, CBX1, CBX3, CBX5, CBY1, CC2D1A, CCAR1, CCAR2, CCBE1, CCDC124, CCDC127, CCDC134, CCDC22, CCDC25, CCDC30
- CCDC47, CCDC50, CCDC54, CCDC57, CCDC6, CCDC7, CCDC80, CCDC88A, CCL20, CCM2, CCN1, CCN2, CCN3, CCN4, CCN5, CCNB1, CCND2, CCNY, CCR1, CCRL2, CCS, CCT2, CCT3, CCT4, CCT5, CCT6A, CCT6B, CCT7, CCT8, CCZ1, CCZ1B, CD101, CD109, CD14, CD151, CD1B, CD1C, CD200, CD22, CD24, CD274, CD276, CD28, CD2AP, CD320, CD33, CD36, CD37, CD38, CD3D
- CD3E, CD4, CD40, CD40LG, CD44, CD46, CD47, CD5, CD53, CD55, CD58, CD59, CD6, CD63, CD7, CD70, CD74, CD81, CD82, CD83, CD8A, CD9, CD99L2, CDA, CDC123, CDC16, CDC23, CDC27, CDC37, CDC42, CDC42BPA, CDC42BPB, CDC42SE1, CDC42SE2, CDC45, CDC5L, CDC73, CDCA8, CDCP1, CDH1, CDH10, CDH13, CDH17, CDH2, CDH3, CDH4, CDH6, CDH9, CDHR2, CDIPT
- CDK1, CDK10, CDK11A, CDK11B, CDK14, CDK15, CDK18, CDK2, CDK3, CDK4, CDK5, CDK5RAP3, CDK6, CDK9, CDKN2A, CDKN2AIPNL, CDKN2B, CDKN2C, CDO1, CDS2, CDSN, CDV3, CEACAM1, CEACAM5, CEACAM6, CEACAM7, CEACAM8, CELA1, CELF1, CELF2, CELSR1, CEMIP, CEMIP2, CENPF, CENPK, CEP135, CEP164, CEP55, CEP89, CERS2, CES1, CES2, CES5A, CETN2, CFAP20, CFAP298, CFAP45, CFAP54, CFD, CFH
- CFI, CFL1, CFL2, CGB1, CGN, CGNL1, CHAC2, CHAF1B, CHAMP1, CHCHD2, CHCHD3, CHCHD6, CHD1, CHD3, CHD4, CHD5, CHD6, CHERP, CHGA, CHGB, CHID1, CHKA, CHLSN, CHMP1A, CHMP1B, CHMP2A, CHMP2B, CHMP3, CHMP4A, CHMP4B, CHMP4C, CHMP5, CHMP6, CHN2, CHORDC1, CHP1, CHRDL1, CHST11, CHST14, CHST4, CHSY3, CHTF18, CHURC1, CIAO1, CIAO2B, CIAPIN1, CIB1, CIC, CILP, CILP2
- CINP, CIP2A, CIRBP, CISD1, CISD2, CIT, CKAP4, CKAP5, CKB, CKM, CKMT1A, CKMT2, CKS1B, CLASP1, CLASP2, CLCA2, CLCN3, CLCN5, CLCN7, CLDN1, CLDN10, CLDN11, CLDN12, CLDN2, CLDN3, CLDN4, CLDN5, CLDN6, CLDN7, CLDN8, CLDN9, CLDND1, CLEC11A, CLEC12A, CLIC1, CLIC2, CLIC3, CLIC4, CLIC5, CLIC6, CLINT1, CLIP1, CLN3, CLN6, CLNS1A, CLPP, CLPTM1, CLPTM1L, CLRN3, CLSTN1
- CLSTN2, CLSTN3, CLTA, CLTB, CLTC, CLTCL1, CLU, CLUH, CMAS, CMBL, CMC1, CMIP, CMPK1, CMTM4, CMTM6, CMTM7, CMTR1, CNBD2, CNBP, CNDP2, CNEP1R1, CNIH4, CNN2, CNN3, CNNM2, CNNM3, CNNM4, CNOT1, CNOT10, CNOT11, CNOT2, CNOT3, CNOT7, CNOT9, CNP, CNPY2, CNPY3, CNRIP1, CNTN1, CNTROB, COA3, COASY, COBLL1, COCH, COG1, COG2, COG3, COG4, COG5, COG6
- COG7, COG8, COIL, COL10A1, COL12A1, COL14A1, COL15A1, COL16A1, COL18A1, COL19A1, COL1A1, COL1A2, COL22A1, COL24A1, COL26A1, COL2A1, COL4A1, COL4A2, COL4A5, COL4A6, COL5A1, COL5A2, COL5A3, COL6A1, COL6A2, COL6A3, COL7A1, COL8A1, COL9A3, COLEC10, COLGALT1, COMMD1, COMMD10, COMMD2, COMMD3, COMMD4, COMMD5, COMMD6, COMMD9, COMT, COMTD1, COPA, COPB1, COPB2, COPE, COPG1, COPG2, COPS2, COPS3, COPS4
- COPS5, COPS6, COPS7A, COPS7B, COPS8, COPZ1, COQ4, COQ6, CORO1A, CORO1B, CORO1C, CORO6, CORO7, COTL1, COX17, COX20, COX4I1, COX5A, COX5B, COX6B1, COX7A2, COX7A2L, COX7C, CP, CPD, CPE, CPED1, CPLX2, CPM, CPNE1, CPNE2, CPNE3, CPNE4, CPNE5, CPNE6, CPNE7, CPNE8, CPNE9, CPOX, CPPED1, CPQ, CPS1, CPSF1, CPSF2, CPSF3, CPSF6, CPSF7, CPT1A, CPT2, CPTP
- CPVL, CPXM2, CPZ, CRABP1, CRABP2, CRACDL, CRAMP1, CRAT, CRB1, CRB3, CRCP, CREG1, CRIM1, CRIP1, CRIP2, CRISPLD1, CRK, CRKL, CRNKL1, CROCC, CRTAP, CRYAB, CRYBB1, CRYBG1, CRYBG3, CRYL1, CRYM, CRYZ, CS, CSAD, CSDE1, CSE1L, CSF2RA, CSK, CSNK1A1, CSNK1A1L, CSNK1G1, CSNK1G2, CSNK1G3, CSNK2A1, CSNK2A2, CSNK2B, CSPG4, CSRP1, CSRP2, CST1, CST3, CST4, CST6, CSTA
- CSTB, CSTF1, CSTF2, CSTF3, CT55, CTAG1B, CTBP1, CTBP2, CTCFL, CTDSP1, CTH, CTHRC1, CTNNA1, CTNNA2, CTNNA3, CTNNB1, CTNNBIP1, CTNNBL1, CTNND1, CTPS1, CTPS2, CTR9, CTSA, CTSB, CTSC, CTSD, CTSF, CTSG, CTSH, CTSK, CTSS, CTSV, CTSZ, CTTN, CUL1, CUL2, CUL3, CUL4A, CUL4B, CUL5, CUL9, CUTA, CWC22, CXADR, CXCL1, CXCL16, CXCL2, CXCL3, CXCL5, CXCL6
- CXCL8, CXCR4, CYB561D2, CYB5A, CYB5R1, CYB5R2, CYB5R3, CYBB, CYBRD1, CYCS, CYFIP1, CYFIP2, CYGB, CYP4F11, CYRIA, CYRIB, CYSRT1, CYSTM1, CYTL1, CZIB, DAAM1, DAAM2, DAB1, DAB2, DAD1, DAG1, DAGLB, DAP3, DARS1, DARS2, DAZAP1, DBI, DBN1, DBNL, DBT, DCAF1, DCAF16, DCAF6, DCAF7, DCBLD2, DCC, DCD, DCDC1, DCK, DCLK1, DCN, DCPS, DCT, DCTN1, DCTN2
- DCTN3, DCTN4, DCTN5, DCTN6, DCTPP1, DCUN1D1, DCUN1D3, DCUN1D5, DCX, DCXR, DDAH1, DDAH2, DDB1, DDI2, DDOST, DDR1, DDR2, DDRGK1, DDT, DDTL, DDX1, DDX17, DDX18, DDX19A, DDX19B, DDX20, DDX21, DDX23, DDX24, DDX25, DDX27, DDX28, DDX39A, DDX39B, DDX3X, DDX3Y, DDX4, DDX42, DDX46, DDX47, DDX49, DDX5, DDX50, DDX54, DDX56, DDX6, DDX60, DEF6, DEFA5, DEGS1
- DEK, DENND10, DENND2D, DENND4A, DENR, DEPDC7, DEPTOR, DERA, DERL1, DES, DFFA, DGAT1, DGKA, DHCR24, DHFR, DHPS, DHRS11, DHRS2, DHRS3, DHRS4, DHRS7, DHX15, DHX16, DHX29, DHX30, DHX36, DHX38, DHX57, DHX8, DHX9, DIABLO, DIAPH1, DIAPH2, DIAPH3, DICER1, DIMT1, DIP2A, DIP2B, DIP2C, DIRAS1, DIRAS2, DIRAS3, DIS3, DKC1, DKK1, DKK3, DLAT, DLD, DLG1, DLG2
- DLG3, DLG4, DLGAP4, DLL3, DLST, DMBT1, DMD, DNAAF5, DNAH1, DNAH10, DNAH2, DNAH6, DNAI2, DNAJA1, DNAJA2, DNAJA3, DNAJA4, DNAJB1, DNAJB11, DNAJB12, DNAJB3, DNAJB4, DNAJB6, DNAJB9, DNAJC1, DNAJC10, DNAJC11, DNAJC13, DNAJC16, DNAJC19, DNAJC2, DNAJC3, DNAJC5, DNAJC7, DNAJC8, DNAJC9, DNASE1L1, DNER, DNM1, DNM1L, DNM2, DNM3, DNMT1, DNPEP, DNPH1, DNTTIP1, DOCK1, DOCK10, DOCK2, DOCK5
- DOCK6, DOCK7, DOCK8, DOHH, DOLPP1, DOP1B, DPCD, DPEP1, DPF2, DPH5, DPM1, DPM3, DPP3, DPP4, DPP7, DPY30, DPYS, DPYSL2, DPYSL3, DPYSL4, DR1, DRAP1, DRG1, DRG2, DSC1, DSC2, DSC3, DSCR4, DSG1, DSG2, DSP, DST, DSTN, DTD1, DTNB, DTX3L, DTX4, DTYMK, DUOX1, DUS3L, DUSP2, DUSP23, DUSP3, DUT, DYNC1H1, DYNC1I1, DYNC1I2, DYNC1LI1, DYNC1LI2, DYNC2H1
- DYNLL1, DYNLL2, DYNLRB1, DYNLRB2, DYNLT1, DYNLT3, DYSF, E2F2, E2F8, EBI3, EBNA1BP2, EBP, ECE1, ECH1, ECHDC1, ECHDC3, ECHS1, ECI1, ECM1, ECM2, ECPAS, EDC3, EDC4, EDF1, EDIL3, EDN2, EDNRB, EEA1, EEF1A1, EEF1A2, EEF1B2, EEF1D, EEF1E1, EEF1G, EEF2, EEPD1, EFCAB5, EFEMP1, EFEMP2, EFHD1, EFHD2, EFL1, EFNB1, EFNB2, EFNB3, EFR3A, EFR3B, EFTUD2, EGFL7, EGFL8
- EGFR, EHD1, EHD2, EHD3, EHD4, EI24, EIF1, EIF1AD, EIF1AX, EIF1AY, EIF1B, EIF2A, EIF2AK2, EIF2AK3, EIF2B1, EIF2B2, EIF2B3, EIF2B4, EIF2B5, EIF2S1, EIF2S2, EIF2S3, EIF3A, EIF3B, EIF3C, EIF3D, EIF3E, EIF3F, EIF3G, EIF3H, EIF3I, EIF3J, EIF3K, EIF3L, EIF3M, EIF4A1, EIF4A2, EIF4A3, EIF4B, EIF4E, EIF4E1B, EIF4E2, EIF4G1, EIF4G2, EIF4G3, EIF4H, EIF5, EIF5A, EIF5A2, EIF5AL1
- EIF5B, EIF6, EIPR1, ELAC2, ELANE, ELAPOR1, ELAVL1, ELAVL2, ELAVL4, ELMO1, ELMO2, ELMO3, ELMOD2, ELOB, ELOC, ELOVL1, ELOVL5, ELP1, ELP2, ELP3, EMC1, EMC10, EMC2, EMC3, EMC4, EMC6, EMC7, EMC8, EMD, EMG1, EMILIN1, EMILIN2, EML2, EML3, EML4, EMP3, EN2, ENAH, ENDOD1, ENG, ENO1, ENO2, ENO3, ENOPH1, ENPEP, ENPP1, ENPP3, ENPP4, ENPP7, ENTPD1
- ENTPD2, ENTPD8, ENTR1, ENTREP3, ENY2, EPB41, EPB41L1, EPB41L2, EPB41L3, EPB41L4B, EPB41L5, EPCAM, EPDR1, EPHA2, EPHA3, EPHA4, EPHA5, EPHA6, EPHA7, EPHA8, EPHB1, EPHB2, EPHB3, EPHB4, EPHB6, EPHX1, EPN1, EPN3, EPPK1, EPRS1, EPS15L1, EPS8, EPS8L1, EPS8L2, EPS8L3, EPX, ERAP1, ERAP2, ERBB2, ERBB3, ERBB4, ERBIN, ERC1, ERCC6L, ERG28, ERGIC1, ERGIC2, ERGIC3, ERH, ERI1
- ERICH5, ERLIN1, ERLIN2, ERMP1, ERO1A, ERP29, ERP44, ERVK-19, ERVV-2, ESAM, ESD, ESRP1, ESYT1, ETF1, ETFA, ETFB, ETFDH, ETHE1, ETNK1, EVA1A, EVA1B, EVI2B, EVL, EVPL, EVPLL, EWSR1, EXOC1, EXOC2, EXOC3, EXOC4, EXOC5, EXOC6, EXOC6B, EXOC7, EXOC8, EXOSC1, EXOSC10, EXOSC2, EXOSC3, EXOSC4, EXOSC5, EXOSC6, EXOSC7, EXOSC8, EXOSC9, EXT1, EXT2, EXTL1, EXTL2, EZR
- F10, F11R, F13A1, F2, F2R, F2RL1, F3, F5, F8A3, FABP3, FABP5, FABP6, FADD, FAF1, FAF2, FAH, FAHD1, FAHD2A, FAM107B, FAM111B, FAM120A, FAM136A, FAM162A, FAM168A, FAM171A1, FAM171A2, FAM180A, FAM186A, FAM20C, FAM210A, FAM234A, FAM241B, FAM3B, FAM3C, FAM50A, FAM83B, FAM83C, FAM91A1, FAM98A, FAM98B, FAP, FAR2, FARP1, FARP2, FARSA, FARSB, FAS, FASN, FAT1, FAT2
- FAT3, FAT4, FBL, FBLIM1, FBLL1, FBLN1, FBLN2, FBLN5, FBLN7, FBN1, FBN2, FBP1, FBXL12, FBXO2, FBXO6, FBXO7, FCAR, FCER1G, FCGBP, FCGR2A, FCHO1, FCHO2, FCRLA, FDFT1, FDPS, FDXR, FEN1, FERMT1, FERMT2, FERMT3, FGA, FGB, FGF19, FGF2, FGFBP1, FGFBP2, FGFRL1, FGG, FH, FHDC1, FHL1, FHL2, FHOD1, FIBIN, FIBP, FICD, FIGNL1, FIS1, FJX1, FKBP10
- FKBP11, FKBP15, FKBP1A, FKBP2, FKBP3, FKBP4, FKBP5, FKBP9, FLAD1, FLII, FLNA, FLNB, FLNC, FLOT1, FLOT2, FLRT3, FLT1, FLT4, FLVCR1, FMN1, FMNL1, FMNL2, FMNL3, FMOD, FMR1, FN1, FN3KRP, FNBP1, FNTA, FOLR1, FOXO1, FRAS1, FREM2, FRG1, FRK, FRMD6, FRMD8, FRRS1, FRS2, FRY, FRYL, FSCN1, FST, FSTL1, FTH1, FTL, FTSJ1, FTSJ3, FUBP1, FUBP3
- FUCA1, FUCA2, FUOM, FUS, FUT3, FUT8, FXN, FXR1, FXR2, FXYD2, FXYD3, FXYD6, FXYD7, FYB1, FZD2, FZD6, FZD7, G3BP1, G3BP2, G6PD, GAA, GABARAP, GABARAPL1, GABARAPL2, GABRQ, GAK, GAL, GAL3ST1, GALE, GALK1, GALK2, GALM, GALNS, GALNT1, GALNT14, GALNT2, GALNT3, GALNT4, GALNT7, GAMT, GAN, GANAB, GAP43, GAPDH, GAPDHS, GAPVD1, GAR1, GARS1, GART, GAS6
- GAS7, GATAD2A, GATAD2B, GATD1, GBA1, GBA2, GBE1, GBP1, GBP2, GBP3, GC, GCA, GCC1, GCDH, GCHFR, GCLC, GCLM, GCN1, GCNT3, GCSH, GDA, GDE1, GDF10, GDF15, GDI1, GDI2, GDPD3, GDPD5, GEMIN2, GEMIN4, GEMIN5, GET3, GET4, GFAP, GFM1, GFM2, GFPT1, GFPT2, GFRA1, GFUS, GGA2, GGCT, GGCX, GGH, GGPS1, GGT1, GGT5, GGTLC2, GHDC, GHITM
- GID8, GIGYF2, GINS1, GINS2, GINS3, GINS4, GIPC1, GIPC2, GIPC3, GIT1, GJA1, GJA10, GJA5, GJB1, GJB2, GJC1, GKAP1, GLA, GLB1, GLDC, GLG1, GLIPR1, GLIPR2, GLMN, GLMP, GLO1, GLOD4, GLRX, GLRX3, GLRX5, GLS, GLT8D1, GLT8D2, GLTP, GLUD1, GLUD2, GLYR1, GM2A, GMDS, GMFB, GMFG, GMNN, GMPPA, GMPPB, GMPR, GMPS, GNA11, GNA12, GNA13, GNA14
- GNA15, GNAI1, GNAI2, GNAI3, GNAL, GNAO1, GNAQ, GNAS, GNAT1, GNAT2, GNAT3, GNAZ, GNB1, GNB1L, GNB2, GNB4, GNE, GNG10, GNG11, GNG12, GNG2, GNG4, GNG5, GNG7, GNGT2, GNL1, GNL3, GNPDA1, GNPDA2, GNPNAT1, GNPTG, GNS, GOLGA2, GOLGA3, GOLGA4, GOLGA7, GOLGA7B, GOLGB1, GOLIM4, GOLM1, GOLM2, GOLPH3, GOLT1B, GORASP2, GOSR1, GOSR2, GOT1, GOT2, GP1BB, GP2
- GPA33, GPC1, GPC2, GPC4, GPC6, GPD1, GPD1L, GPD2, GPHN, GPI, GPM6A, GPM6B, GPN1, GPN2, GPN3, GPNMB, GPR107, GPR119, GPR135, GPR143, GPR149, GPR180, GPR183, GPR39, GPR89B, GPRC5A, GPRC5B, GPRC5C, GPRIN1, GPS1, GPT2, GPX1, GPX2, GPX8, GRAP2, GRB2, GRB7, GREB1, GREB1L, GREM2, GRHL2, GRHPR, GRIK1, GRIK3, GRIN2A, GRK2, GRK6, GRN, GRPEL1, GRPR
- GRSF1, GRTP1, GRWD1, GSDMD, GSDME, GSE1, GSK3B, GSKIP, GSN, GSPT1, GSPT2, GSR, GSS, GSTK1, GSTM1, GSTM2, GSTM3, GSTM4, GSTM5, GSTO1, GSTP1, GSTT1, GSTT2B, GSTZ1, GTF2A2, GTF2B, GTF2E2, GTF2F1, GTF2I, GTF2IRD2, GTF2IRD2B, GTF3C3, GTF3C4, GTPBP1, GTPBP4, GUCD1, GUK1, GULP1, GUSB, GYG1, GYPA, GYPC, GYS1, GYS2, GZMB, H1-0, H1-10, H1-2, H1-5, H1-9P
- H2AC1, H2AC12, H2AC18, H2AC20, H2AC21, H2AC25, H2AC4, H2AC6, H2AX, H2AZ1, H2AZ2, H2BC1, H2BC12, H2BC13, H2BC14, H2BC15, H2BC18, H2BC21, H2BC26, H2BC5, H2BC7, H2BC9, H3C11, H3C15, H4C4, HABP2, HACD3, HADH, HADHA, HADHB, HAGH, HAPLN1, HAPLN3, HAPLN4, HARS1, HARS2, HAS2, HAT1, HAUS1, HAUS2, HAUS6, HAUS8, HAVCR1, HBA2, HBB, HBD, HBE1, HBG1, HBG2, HBS1L
- HBZ, HCFC1, HCFC2, HCK, HCLS1, HDAC1, HDAC2, HDAC3, HDAC6, HDDC2, HDGF, HDGFL1, HDGFL3, HDHD2, HDHD5, HDLBP, HEATR1, HEATR3, HEATR5A, HEATR5B, HEATR6, HEBP1, HEBP2, HECTD1, HECTD3, HECW2, HEG1, HELZ2, HEPH, HERC2, HERC4, HERC5, HEXA, HEXB, HEXIM1, HFE, HGD, HGS, HHIP, HIBADH, HIBCH, HID1, HIF1AN, HIGD1A, HIKESHI, HINT1, HINT2, HINT3, HIP1, HIP1R
- HK1, HK2, HKDC1, HLA-A, HLA-B, HLA-C, HLA-DPB1, HLA-DRA, HLA-DRB1, HLA-DRB3, HLA-DRB4, HLA-E, HLA-F, HLA-G, HM13, HMBS, HMCES, HMCN1, HMCN2, HMGA1, HMGA2, HMGB1, HMGB2, HMGB3, HMGCL, HMGCS1, HMGCS2, HMGN1, HMOX1, HMOX2, HNRNPA0, HNRNPA1, HNRNPA1L2, HNRNPA2B1, HNRNPA3, HNRNPAB, HNRNPC, HNRNPCL1, HNRNPD, HNRNPDL, HNRNPF, HNRNPH1, HNRNPH2, HNRNPH3, HNRNPK, HNRNPL, HNRNPM, HNRNPR, HNRNPU, HNRNPUL1
- HNRNPUL2, HOGA1, HOMER3, HOOK3, HP, HP1BP3, HPCA, HPCAL1, HPGD, HPR, HPRT1, HRAS, HS1BP3, HS3ST1, HSD17B10, HSD17B11, HSD17B12, HSD17B2, HSD17B4, HSD17B8, HSD3B7, HSDL2, HSF2BP, HSP90AA1, HSP90AA4P, HSP90AB1, HSP90AB2P, HSP90B1, HSPA12A, HSPA13, HSPA14, HSPA1A, HSPA1B, HSPA1L, HSPA2, HSPA4, HSPA4L, HSPA5, HSPA6, HSPA8, HSPA9, HSPB1, HSPB6, HSPB7, HSPBP1, HSPD1, HSPE1, HSPG2, HSPH1, HTATIP2
- HTATSF1, HTRA1, HTRA2, HTRA3, HTT, HUS1, HUWE1, HVCN1, HYAL1, HYAL2, HYCC1, HYOU1, HYPK, IAH1, IARS1, IARS2, ICAM1, ICAM2, ICAM5, IDE, IDH1, IDH2, IDH3A, IDH3B, IDI1, IDI2, IER3IP1, IFI16, IFI30, IFI35, IFI44L, IFIT1, IFIT2, IFIT3, IFIT5, IFITM1, IFITM2, IFITM3, IFRD1, IFT20, IFT22, IFT25, IFT57, IGBP1, IGF1R, IGF2, IGF2BP1, IGF2BP2, IGF2BP3, IGF2R
- IGFALS, IGFBP2, IGFBP3, IGFBP4, IGFBP5, IGFBP6, IGFBP7, IGHMBP2, IGHV3-23, IGKV3-20, IGLL5, IGSF10, IGSF3, IGSF8, IKBIP, IKBKB, IKZF3, IL10RB, IL13RA2, IL17RA, IL18, IL1RAP, IL1RAPL1, IL4I1, IL6R, IL6ST, IL7R, ILF2, ILF3, ILK, ILKAP, ILVBL, IMMT, IMP3, IMP4, IMPA1, IMPA2, IMPDH1, IMPDH2, INA, INCENP, INF2, INHBA, INHBB, INHBE, INPP1, INPP4B, INPP5D, INPPL1, INSR
- INSRR, INTS2, INTS3, INTS4, INTS5, INTS7, INTS9, IPO11, IPO13, IPO4, IPO5, IPO7, IPO8, IPO9, IQGAP1, IQGAP3, IRAK1, IREB2, IRF2BP2, IRF3, IRF5, IRS2, ISG15, ISG20, ISOC1, ISOC2, IST1, ISYNA1, ITCH, ITFG1, ITGA1, ITGA11, ITGA2, ITGA3, ITGA4, ITGA5, ITGA6, ITGA7, ITGA8, ITGA9, ITGAL, ITGAM, ITGAV, ITGB1, ITGB1BP1, ITGB2, ITGB3, ITGB3BP, ITGB4, ITGB5
- ITGB6, ITGB7, ITGB8, ITIH1, ITIH2, ITIH3, ITIH5, ITIH6, ITLN1, ITM2A, ITM2B, ITM2C, ITPA, ITPK1, ITPR1, ITPR2, ITPR3, ITSN1, JAG1, JAGN1, JAK1, JAK2, JAK3, JAM3, JCHAIN, JOSD1, JPT1, JPT2, JUNB, JUP, KALRN, KANK1, KANK2, KARS1, KATNA1, KATNAL1, KATNAL2, KBTBD4, KCMF1, KCNAB2, KCNAB3, KCNH8, KCNN4, KCT2, KCTD1, KCTD12, KCTD14, KCTD21, KCTD5, KCTD6
- KDELR1, KDM1A, KDM7A, KDR, KDSR, KEAP1, KGD4, KHDRBS1, KHDRBS2, KHDRBS3, KHNYN, KHSRP, KIAA0319, KIAA0319L, KIAA1549L, KIAA2013, KIDINS220, KIF11, KIF13A, KIF13B, KIF14, KIF15, KIF18A, KIF20A, KIF20B, KIF23, KIF2A, KIF3B, KIF4A, KIF4B, KIF5B, KIF5C, KIFAP3, KIFBP, KIFC1, KIFC3, KIN, KIR3DL2, KIRREL1, KIT, KIZ, KLC1, KLC2, KLC4, KLF5, KLHL14, KLHL15, KLHL17, KLHL28, KLHL33
- KLK10, KLK5, KLK6, KLRG2, KNTC1, KPLCE, KPNA1, KPNA2, KPNA3, KPNA4, KPNA5, KPNA6, KPNB1, KPRP, KRAS, KRR1, KRT1, KRT10, KRT12, KRT13, KRT14, KRT16, KRT17, KRT18, KRT19, KRT2, KRT222, KRT24, KRT25, KRT26, KRT27, KRT28, KRT3, KRT32, KRT35, KRT37, KRT5, KRT6A, KRT6B, KRT6C, KRT7, KRT76, KRT78, KRT8, KRT80, KRT81, KRT82, KRT83, KRT85, KRT86
- KRT87P, KRT9, KRTAP10-9, KRTAP13-2, KRTAP26-1, KRTAP3-3, KRTCAP2, KRTCAP3, KTN1, KYAT3, KYNU, L1CAM, LACTB, LACTB2, LAD1, LAGE3, LAIR1, LAMA1, LAMA2, LAMA3, LAMA4, LAMA5, LAMB1, LAMB2, LAMB3, LAMB4, LAMC1, LAMC2, LAMC3, LAMP1, LAMP2, LAMTOR1, LANCL1, LANCL2, LAP3, LAPTM4B, LARGE1, LARP1, LARP1B, LARP4B, LARP7, LARS1, LAS1L, LASP1, LAT, LAT2, LAYN, LBP, LBR, LCA5L
- LCAT, LCK, LCLAT1, LCMT1, LCN1P1, LCN2, LCP1, LDHA, LDHAL6A, LDHB, LDLR, LDLRAP1, LEFTY1, LEPROT, LEPROTL1, LETM1, LFNG, LGALS1, LGALS12, LGALS3, LGALS3BP, LGALS4, LGALS7B, LGALS8, LGALS9, LGALSL, LGI2, LGI3, LGR4, LHFPL2, LHPP, LIFR, LIG1, LIG3, LILRA6, LIMA1, LIMD2, LIME1, LIMS1, LIMS2, LIMS4, LIN7A, LIN7B, LIN7C, LINC00587, LIPA, LIPE, LIPG, LIPH, LIPM
- LLGL1, LLGL2, LMAN1, LMAN2, LMAN2L, LMBRD1, LMBRD2, LMCD1, LMNA, LMNB1, LMNB2, LMO7, LMOD1, LNPEP, LNPK, LONP1, LOX, LOXL1, LOXL2, LOXL3, LOXL4, LPAR1, LPAR2, LPCAT1, LPCAT3, LPIN2, LPL, LPP, LPXN, LRATD2, LRBA, LRCH1, LRCH4, LRFN1, LRP1, LRP10, LRP2, LRP5, LRP6, LRP8, LRPAP1, LRPPRC, LRR1, LRRC1, LRRC15, LRRC17, LRRC19, LRRC32, LRRC40, LRRC47
- LRRC57, LRRC59, LRRC8A, LRRC8C, LRRC8D, LRRC8E, LRRC9, LRRD1, LRRFIP1, LRRFIP2, LRRN4, LRSAM1, LRWD1, LSAMP, LSM1, LSM12, LSM14A, LSM14B, LSM2, LSM3, LSM4, LSM5, LSM6, LSM7, LSP1, LSR, LSS, LTA4H, LTBP1, LTBP2, LTBP3, LTBP4, LTF, LTN1, LTV1, LUC7L2, LUC7L3, LUM, LURAP1L, LXN, LY6D, LY6E, LY75, LYAR, LYN, LYNX1, LYPD1, LYPD2, LYPD3, LYPLA1
- LYPLA2, LYRM4, LYZ, LZIC, LZTS1, M6PR, MACC1, MACF1, MACROD1, MACROH2A1, MACROH2A2, MAD2L1BP, MAEA, MAFF, MAGEA10, MAGEA11, MAGEA4, MAGEB2, MAGEB5, MAGEC1, MAGEC2, MAGED2, MAGEE1, MAGI1, MAGOH, MAGOHB, MAGT1, MAK16, MAL2, MAMDC2, MAN1A1, MAN1A2, MAN1B1, MAN2A1, MAN2A2, MAN2B1, MANBA, MANF, MAP1A, MAP1B, MAP1LC3A, MAP1LC3B, MAP1LC3B2, MAP1S, MAP2K1, MAP2K2, MAP2K3, MAP2K4, MAP3K20, MAP3K6
- MAP4, MAP4K4, MAP6D1, MAP7, MAP7D1, MAP7D2, MAPK1, MAPK10, MAPK13, MAPK14, MAPK15, MAPK1IP1L, MAPK3, MAPK8IP3, MAPKAP1, MAPKAPK5, MAPKBP1, MAPRE1, MAPRE2, MAPRE3, MARCKS, MARCKSL1, MARF1, MARK2, MARK3, MARK4, MARS1, MARVELD2, MARVELD3, MASP1, MAST1, MAST2, MAST3, MAST4, MAT1A, MAT2A, MAT2B, MATN2, MATN3, MATR3, MAVS, MBD2, MBD3, MBLAC2, MBNL1, MBOAT2, MBOAT7, MBTPS1, MCAM, MCCC2
- MCF2L2, MCFD2, MCM2, MCM3, MCM4, MCM5, MCM6, MCM7, MCM8, MCMBP, MCTS1, MCU, MDC1, MDH1, MDH2, MDK, MDN1, ME1, ME2, MEAK7, MECP2, MED1, MED10, MED11, MED13, MED17, MED18, MED21, MED22, MED23, MED24, MED30, MED31, MED4, MED8, MEGF9, MELTF, MEMO1, MEPCE, MERTK, MESD, MEST, MET, METAP2, METRNL, METTL1, METTL13, MFAP2, MFAP4, MFAP5